# PdhR regulon

Organism: Shewanella piezotolerans WP3
Source: RegPrecise 3
Regulator type: Transcription factor
Regulation mode: repressor
Size: 10 genes in 5 operons
Method: comparative genomics reconstruction; positions are relative to the first gene's start codon

Regulated operons:
- deaD. Site: AAATGGTAATACCAATT at -141 (score 5.9). Genes: deaD (swp_4551): Cold-shock DEAD-box protein A.
- pdhR-aceE-aceF. Sites: CATTGGTCTGACCCCAT at -158 (score 4.2); AATTGGTAAGACCAATT at -39 (score 6.4). Genes: pdhR (swp_4753): Transcriptional repressor for pyruvate dehydrogenase complex, GntR family; aceE (swp_4752): Pyruvate dehydrogenase E1 component (EC 1.2.4.1); aceF (swp_4751): Dihydrolipoamide acetyltransferase component of pyruvate dehydrogenase complex (EC 2.3.1.12).
- oadG-oadA-oadB. Site: TATTGGTATGACCAATT at -258 (score 6.1). Genes: oadG (swp_1378): Oxaloacetate decarboxylase gamma chain (EC 4.1.1.3); oadA (swp_1379): Oxaloacetate decarboxylase alpha chain (EC 4.1.1.3); oadB (swp_1380): Oxaloacetate decarboxylase beta chain (EC 4.1.1.3).
- pflB-pflA. Site: AATTGGTCTTACCAATT at -222 (score 6.4). Genes: pflB (swp_1952): Pyruvate formate-lyase (EC 2.3.1.54); pflA (swp_1951): Pyruvate formate-lyase activating enzyme (EC 1.97.1.4).
- pflX. Site: AATTGGTCTTACCAATT at -215 (score 6.4). Genes: pflX (swp_1953): pyruvate formate lyase-related hypothetical transporter.

Biological process: Pyruvate metabolism
Effector: Pyruvate
Regulator family: GntR/Others
Regulator locus tag: swp_4753
Regulog: PdhR - Shewanellaceae
